GPR25: pathway-derived functional interactions
Reactome functional interaction network. Organism: Homo sapiens.

GPR25 is acted on by [catalysis, same complex, shared input] GNAS, GNB1, GNG2.
GPR25 is acted on by [catalysis, shared input] ADORA2B.